Ortholog: antitoxin VapB16
KEGG ortholog K28270
Symbol: vapB16
